scalaradial
Homo sapiens, Comparative Toxicogenomics Database, MeSH C071197

Interactions in context:
- scalaradial inhibits the reaction [IL1B protein results in increased expression of PTGS2 protein] (PMID 7575673)
- scalaradial inhibits the reaction [IL1B protein results in increased expression of TNF protein] (PMID 7575673)
- scalaradial inhibits the reaction [Lipopolysaccharides results in increased expression of IL1B protein] (PMID 7575673)
- scalaradial inhibits the reaction [Lipopolysaccharides results in increased expression of and results in increased activity of PTGS2 protein] (PMID 7575673)
- scalaradial inhibits the reaction [[Lipopolysaccharides results in increased expression of and results in increased activity of PTGS2 protein] which results in increased chemical synthesis of Dinoprostone] (PMID 7575673)
- scalaradial inhibits the reaction [Lipopolysaccharides results in increased expression of TNF protein] (PMID 7575673)
